A compound

Properties
- Formula: C38H50O6
- Exact mass: 602.3607
- Mol weight: 602.80

Name of this compound: Garcinol
KEGG compound C09929

Cross-references
- CAS: 78824-30-3
- PubChem: 12115
- ChEBI: 5276
- KNApSAcK: C00002991
- NIKKAJI: J819.277D
